tRNA(Phe) (cpd11919) in ModelSEED biochemistry

formula C10H12N5O3R, charge 0, mass 251.0

KEGG C01648; BiGG trnaphe

Formed in:
- 4.2 ATP + 0.05 L-Lysyl-tRNA + 0.13 L-Alanyl-tRNA + 0.07 L-Leucyl-tRNA + 0.03 L-Arginyl-tRNA + 0.04 Gln-tRNA(Gln) + 0.2 Glycyl-tRNA(Gly) + 0.02 L-Methionyl-tRNA + 0.04 L-Seryl-tRNA(Ser) + 0.08 L-Valyl-tRNA(Val) + 0.04 L-Prolyl-tRNA(Pro) + 0.02 L-Tyrosyl-tRNA(Tyr) + 0.04 L-Aspartyl-tRNA(Asp) + 0.04 L-Glutamyl-tRNA-Glu + 0.01 L-Histidyl-tRNA(His) + 0.05 L-Threonyl-tRNA(Thr) + 0.02 L-Cysteinyl-tRNA(Cys) + 0.05 L-Isoleucyl-tRNA(Ile) + 0.04 Asn-tRNA(Asn) + 0.02 L-Phenylalanyl-tRNA(Phe) + 0.01 L-Tryptophanyl-tRNA(Trp) <=> 4.2 ADP + 4.2 Phosphate + 0.0988 Protein + 0.02 tRNA(Tyr) + 0.13 tRNA(Ala) + 0.03 tRNA(Arg) + 0.04 tRNA(Asn) + 0.04 tRNA(Asp) + 0.02 tRNA(Cys) + 0.04 tRNA(Gln) + 0.04 tRNA-Glu + 0.2 tRNA(Gly) + 0.01 tRNA(His) + 0.05 tRNA(Ile) + 0.07 tRNA(Leu) + 0.05 tRNA(Lys) + 0.02 tRNA(Met) + 0.02 tRNA(Phe) + 0.04 tRNA(Pro) + 0.04 tRNA(Ser) + 0.05 tRNA(Thr) + 0.01 tRNA(Trp) + 0.08 tRNA(Val) (rxn12192)
- 19974 H2O + 19944 GTP + 1083 L-Alanyl-tRNA + 777 L-Leucyl-tRNA + 449 L-Arginyl-tRNA + 524 Gln-tRNA(Gln) + 934 Glycyl-tRNA(Gly) + 257 L-Methionyl-tRNA + 598 L-Seryl-tRNA(Ser) + 596 L-Valyl-tRNA(Val) + 436 L-Prolyl-tRNA(Pro) + 253 L-Tyrosyl-tRNA(Tyr) + 660 L-Aspartyl-tRNA(Asp) + 612 L-Glutamyl-tRNA-Glu + 177 L-Histidyl-tRNA(His) + 566 L-Threonyl-tRNA(Thr) + 107 L-Cysteinyl-tRNA(Cys) + 506 L-Isoleucyl-tRNA(Ile) + 507 Asn-tRNA(Asn) + 330 L-Phenylalanyl-tRNA(Phe) + 125 L-Tryptophanyl-tRNA(Trp) + 505 L-Lysine-tRNA (Lys) <=> 19944 Phosphate + 19944 GDP + 28346 H+ + 253 tRNA(Tyr) + 1083 tRNA(Ala) + 449 tRNA(Arg) + 507 tRNA(Asn) + 660 tRNA(Asp) + 107 tRNA(Cys) + 524 tRNA(Gln) + 612 tRNA-Glu + 934 tRNA(Gly) + 177 tRNA(His) + 506 tRNA(Ile) + 777 tRNA(Leu) + 505 tRNA(Lys) + 257 tRNA(Met) + 330 tRNA(Phe) + 436 tRNA(Pro) + 598 tRNA(Ser) + 566 tRNA(Thr) + 125 tRNA(Trp) + 596 tRNA(Val) + protein for shewanella MR-1 (aerobic growth) (rxn13742)
- L-Phenylalanyl-tRNA(Phe) <=> tRNA(Phe) + L-Phenylalanine_biomass (rxn31129)
- L-Phenylalanyl-tRNA(Phe) <=> tRNA(Phe) + C00079_biomass (rxn31622)
- L-Leucyl-tRNA + L-Phenylalanyl-tRNA(Phe) <=> tRNA(Leu) + tRNA(Phe) + Cyclo(L-leucyl-L-phenylalanyl) (rxn40165, EC 2.3.2.20)
- L-Phenylalanyl-tRNA(Phe) + an N-terminal L-alpha-aminoacyl-[protein] <=> tRNA(Phe) + an N-terminal L-phenylalanyl-L-alpha-aminoacyl-[protein] (rxn51761)
- H2O + D-phenylalanyl-tRNA(Phe) <=> H+ + D-Phenylalanine + tRNA(Phe) (rxn56785)
Consumed in:
- ATP + L-Phenylalanine + tRNA(Phe) <=> PPi + AMP + H+ + L-Phenylalanyl-tRNA(Phe) (rxn06444, EC 6.1.1.20)
- ATP [inside] + L-Phenylalanine [outside] + tRNA(Phe) [outside] <=> PPi [outside] + AMP [outside] + H+ [outside] + L-Phenylalanyl-tRNA(Phe) [outside] (rxn12973)